Rnmt (MGI:MGI:1915147)
Organism: Mus musculus
Type: Gene Ontology causal activity model

Annotated activities:
- Rnmt has mRNA 5'-cap (guanine-N7-)-methyltransferase activity [sequence orthology: GO_REF:0000008]
- Rnmt acts causally upstream of or within 7-methylguanosine mRNA capping [sequence orthology: GO_REF:0000008]
- Rnmt acts causally upstream of or within cellular response to leukemia inhibitory factor [expression pattern: PMID 20439489]
Other statements:
- Rnmt (part of obsolete mRNA cap binding complex) [sequence orthology: GO_REF:0000008]
- Rnmt (part of signaling receptor complex) [sequence orthology: PMID 23382219]